Pathway: methylglyoxal degradation
Organism: Escherichia coli (strain K12)

Class: Secondary metabolite metabolism

Sub-pathway: (R)-lactate from methylglyoxal
Step 1 of 2: Lactoylglutathione lyase, gene gloA (b1651), UniProt P0AC81, EC 4.4.1.5
  (R)-S-lactoylglutathione = methylglyoxal + glutathione [RHEA:19069] PMID:10913283
  Cofactors: Ni(2+)
  Evidence for the pathway: experimental (PMID:25670698)
Step 2 of 2: Hydroxyacylglutathione hydrolase GloB, gene gloB (b0212), UniProt P0AC84, EC 3.1.2.6
  an S-(2-hydroxyacyl)glutathione + H2O = a 2-hydroxy carboxylate + glutathione + H(+) [RHEA:21864] PMID:17196158, PMID:25670698
  (R)-S-lactoylglutathione + H2O = (R)-lactate + glutathione + H(+) [RHEA:25245] PMID:17196158, PMID:25670698
  Cofactors: Zn(2+)
  Regulation: Is inhibited by Cu(2+).
  Evidence for the pathway: experimental (PMID:25670698)
Step 2 of 2: Hydroxyacylglutathione hydrolase GloC, gene gloC (b0927), UniProt P75849, EC 3.1.2.6
  an S-(2-hydroxyacyl)glutathione + H2O = a 2-hydroxy carboxylate + glutathione + H(+) [RHEA:21864] PMID:25670698
  (R)-S-lactoylglutathione + H2O = (R)-lactate + glutathione + H(+) [RHEA:25245] PMID:25670698
  Cofactors: Zn(2+)
  Regulation: Is inhibited by Cu(2+).
  Evidence for the pathway: experimental (PMID:25670698)
